UDP-N-acetyl-alpha-D-glucosamine biosynthesis in Streptococcus thermophilus (strain ATCC BAA-250 / LMG 18311)

Class: Nucleotide-sugar biosynthesis

Sub-pathway: N-acetyl-alpha-D-glucosamine 1-phosphate from alpha-D-glucosamine 6-phosphate (route II)
Step 2 of 2: Bifunctional protein GlmU, gene glmU (stu0563), UniProt Q5M5C8, EC 2.7.7.23, 2.3.1.157
  alpha-D-glucosamine 1-phosphate + acetyl-CoA = N-acetyl-alpha-D-glucosamine 1-phosphate + CoA + H(+) [RHEA:13725]
  N-acetyl-alpha-D-glucosamine 1-phosphate + UTP + H(+) = UDP-N-acetyl-alpha-D-glucosamine + diphosphate [RHEA:13509]
  Cofactors: Mg(2+)
  Location: Cytoplasm
  Function: Catalyzes the last two sequential reactions in the de novo biosynthetic pathway for UDP-N-acetylglucosamine (UDP-GlcNAc). The C-terminal domain catalyzes the transfer of acetyl group from acetyl coenzyme A to glucosamine-1-phosphate (GlcN-1-P) to produce N-acetylglucosamine-1-phosphate (GlcNAc-1-P), which is converted into UDP-GlcNAc by the transfer of uridine 5-monophosphate (from uridine 5-triphosphate), a reaction catalyzed by the N-terminal domain.
  Evidence for the pathway: by sequence model

Sub-pathway: UDP-N-acetyl-alpha-D-glucosamine from N-acetyl-alpha-D-glucosamine 1-phosphate
Step 1 of 1: Bifunctional protein GlmU, gene glmU (stu0563), UniProt Q5M5C8, EC 2.7.7.23, 2.3.1.157
  alpha-D-glucosamine 1-phosphate + acetyl-CoA = N-acetyl-alpha-D-glucosamine 1-phosphate + CoA + H(+) [RHEA:13725]
  N-acetyl-alpha-D-glucosamine 1-phosphate + UTP + H(+) = UDP-N-acetyl-alpha-D-glucosamine + diphosphate [RHEA:13509]
  Cofactors: Mg(2+)
  Location: Cytoplasm
  Function: Catalyzes the last two sequential reactions in the de novo biosynthetic pathway for UDP-N-acetylglucosamine (UDP-GlcNAc). The C-terminal domain catalyzes the transfer of acetyl group from acetyl coenzyme A to glucosamine-1-phosphate (GlcN-1-P) to produce N-acetylglucosamine-1-phosphate (GlcNAc-1-P), which is converted into UDP-GlcNAc by the transfer of uridine 5-monophosphate (from uridine 5-triphosphate), a reaction catalyzed by the N-terminal domain.
  Evidence for the pathway: by sequence model
